Compound: beta-Hydroxyfentanyl
KEGG compound C22749
Also called: N-[1-(beta-Hydroxyphenethyl)-4-piperidyl]propionanilide

Properties:
  Formula: C22H28N2O2
  Exact mass: 352.2151
  Mol weight: 352.47

Classification:
  Narcotics and psychotropics in Japan [br08308.html] > Narcotics by Cabinet Order Article 1 (163 substances)

Cross-references:
  CAS: 78995-10-5
  PubChem: 497620104
